Cd247
Organism: Mus musculus
Protein name: T-cell surface glycoprotein CD3 zeta chain

Ligands in cell-cell communication lists:
1. B2m (Beta-2-microglobulin): listed by Cain 2020, LIANA mouse consensus, OmniPath ligrecextra, Skelly 2018; PMID 32196115
2. Btla (B- and T-lymphocyte attenuator): listed by Cain 2020, LIANA mouse consensus, Skelly 2018
3. E9QNY6: listed by OmniPath ligrecextra; PMID 32196115
4. Pik3cb (Phosphatidylinositol 4,5-bisphosphate 3-kinase catalytic subunit beta isoform): listed by NicheNet v1; predicted